Pathway figure: The mode of action of the major drugs with trypanocidal activity
Paper: Experimental and Clinical Treatment of Chagas Disease: A Review. Policarpo Ademar Sales Junior, et al. Am J Trop Med Hyg. 2017 Nov 8;97(5):1289-1303. PMC5817734, F1
Text mining of the figure suggests these Homo sapiens genes: ADCY2, ADCY3, ADCY6, ADCY8, ADCY10, ADCY9, ADCY1, TPH1, ADCY4, ADCY7, ADCY5

Caption: Schematic representation of the mode of action of the major drugs with trypanocidal activity. The green boxes represent drugs currently used for treatment, the yellow boxes represent drugs in clinical trials, and the red boxes represent experimental drugs. (A) Bisphosphonates inhibit farnesyl pyrophosphate synthase, which reduces the levels of sterols and other essential poly-isoprenoids compounds, affecting cell viability. (B) Nifurtimox (NFX) and benznidazole (BZ) are reduced by the parasite nitroreductase, resulting in the production of reactive oxygen species (ROS), which directly damage the cells of the parasite. Trypanothione reductase helps relieve the oxidative stress, and inhibitors of this enzyme, such as thioridazine and sulfoximine buthionine (SB), increase the amount of ROS in the intracellular space. (C) The ergosterol biosynthetic pathway is essential for parasite survival. Blocking this pathway leads to loss of cell viability via depletion of essential sterols and accumulation of toxic intermediates. Ergosterol inhibitors and fenarimol analogues target lanosterol C14 demethylase, and amiodarone and dronedarone partially inhibit oxidosqualene cyclase. Phospholipid inhibitors block sterol synthesis, inhibit de novo phospholipid synthesis via Greenberg’s pathway, and inhibit signal transduction enzymes such as phosphatidylinositol phospholipase C. (D) Amiodarone and dronedarone release Ca2+ from mitochondria and acidocalcisomes (ACs), which increases Ca2+ levels in the cytoplasmic space and compromises cell survival. (E) Cruzipain (CZ) is typically located in the Golgi apparatus, flagellar pocket, and glycosomes and is an essential cysteine protease involved in parasite differentiation, cell invasion, multiplication, and immune evasion. Inhibitors of cruzipain alter the Golgi apparatus, owing to the accumulation of unprocessed cruzipain precursors. This figure appears in color at www.ajtmh.org.
